Pyruvate Kinase Deficiency (SMP0000559, PW000535)

Organism: Homo sapiens
Category: Metabolite Pathway / Disease

Description:
Pyruvate kinase deficiency is a genetic disorder. It affects red blood cells in the body. Patients are affected by a condition called chronic hemolytic anemia, which is where red blood cells undergo hemolysis before they are meant to which causes anemia in the patient. Symptoms of this condition can include jaundice, fatigue, dyspnea and splenomegaly. Gallstones are also common to patients with this disorder. This disorder is diagnosed through genetic testing. In mild cases, no treatment is required. Patients with more severe cases may require blood transfusions, and occasionally the spleen is removed to aid with the reduction of red blood cell destruction.

Proteins:
Glyoxylate reductase/hydroxypyruvate reductase (GRHPR, Q9UBQ7); Lactoylglutathione lyase (GLO1, Q04760); Aldehyde dehydrogenase, mitochondrial (ALDH2, P05091); Acyl-coenzyme A thioesterase 12 (ACOT12, Q8WYK0); Acetyl-coenzyme A synthetase, cytoplasmic (ACSS2, Q9NR19); Acetyl-CoA acetyltransferase, mitochondrial (ACAT1, P24752); Pyruvate dehydrogenase E1 component subunit beta, mitochondrial (PDHB, P11177); Pyruvate carboxylase, mitochondrial (PC, P11498); Ferricytochrome c; Ferrocytochrome c; Hydroxyacylglutathione hydrolase, mitochondrial (HAGH, Q16775); Acylphosphatase-1 (ACYP1, P07311); Phosphoenolpyruvate carboxykinase, cytosolic [GTP] (PCK1, P35558); Pyruvate kinase isozymes R/L (PKLR, P30613); Malate dehydrogenase, cytoplasmic (MDH1, P40925); NADP-dependent malic enzyme (ME1, P48163); Probable D-lactate dehydrogenase, mitochondrial (LDHD, Q86WU2); L-lactate dehydrogenase A chain (LDHA, P00338); Acetyl-CoA carboxylase 1 (ACACA, Q13085); Pyruvate dehydrogenase E1 component subunit alpha, somatic form, mitochondrial (PDHA1, P08559); Dihydrolipoyllysine-residue acetyltransferase component of pyruvate dehydrogenase complex, mitochondrial (DLAT, P10515); Dihydrolipoyl dehydrogenase, mitochondrial (DLD, P09622); Aldose reductase (AKR1B1, P15121)

Metabolites:
Acetaldehyde; Acetic acid; Acetoacetyl-CoA; Acetyl adenylate; Acetyl-CoA; Acetylphosphate; Adenosine diphosphate; Adenosine monophosphate; Adenosine triphosphate; Carbon dioxide; Coenzyme A; D-Lactaldehyde; D-Lactic acid; Dihydrolipoamide; Glutathione; Guanosine diphosphate; Guanosine triphosphate; Hydrogen Ion; Hydrogen carbonate; L-Lactic acid; L-Malic acid; Lactaldehyde; Lipoamide; Malonyl-CoA; NAD; NADH; NADP; NADPH; Oxalacetic acid; Phosphate; Phosphoenolpyruvic acid; Phosphoric acid; Propylene glycol; Pyrophosphate; Pyruvaldehyde; Pyruvic acid; S-Acetyldihydrolipoamide-E; S-Lactoylglutathione; Water

Reactions and transport:
1. Adenosine monophosphate + Acetoacetyl-CoA + Pyrophosphate => Acetyl adenylate + Adenosine triphosphate + Acetaldehyde; catalyst: Acetyl-coenzyme A synthetase, cytoplasmic (ACSS2); EC 6.2.1.1; in Cytosol
2. Acetaldehyde + NAD + Water => Hydrogen Ion + Acetic acid + NADH; catalyst: Aldehyde dehydrogenase, mitochondrial (ALDH2); EC 1.2.1.3; in Mitochondrion
3. Adenosine triphosphate + Acetic acid <=> Acetyl adenylate + Pyrophosphate; catalyst: Acetyl-coenzyme A synthetase, cytoplasmic (ACSS2); EC 6.2.1.1; in Cytoplasm
4. NAD + L-Malic acid <=> Hydrogen Ion + NADH + Oxalacetic acid; catalyst: Malate dehydrogenase, cytoplasmic (MDH1); in Cytoplasm
5. Oxalacetic acid + Guanosine triphosphate <=> Carbon dioxide + Phosphoenolpyruvic acid + Guanosine diphosphate; catalyst: Phosphoenolpyruvate carboxykinase, cytosolic [GTP] (PCK1); EC 4.1.1.32; in Cytoplasm
6. Acetoacetyl-CoA + Coenzyme A => 2 Acetyl-CoA; catalyst: Acetyl-CoA acetyltransferase, mitochondrial (ACAT1); EC 2.3.1.9; in Mitochondrion
7. Hydrogen carbonate + Adenosine triphosphate + Acetyl-CoA => Malonyl-CoA + Phosphoric acid + Adenosine diphosphate; catalyst: Acetyl-CoA carboxylase 1 (ACACA); in Cytoplasm
8. Water + Acetyl-CoA => Coenzyme A + Acetic acid; catalyst: Acyl-coenzyme A thioesterase 12 (ACOT12); EC 3.1.2.1; in Cytoplasm
9. Hydrogen Ion + NADPH + Lactaldehyde => Propylene glycol + NADP; catalyst: Aldose reductase (AKR1B1); EC 1.1.1.21; in Cytoplasm
10. Water + S-Lactoylglutathione => D-Lactic acid + Hydrogen Ion + Glutathione; catalyst: Hydroxyacylglutathione hydrolase, mitochondrial (HAGH); EC 3.1.2.6; in Cytoplasm
11. 2 Ferricytochrome c + D-Lactic acid <=> 2 Ferrocytochrome c + 2 Hydrogen Ion + Pyruvic acid; catalyst: Probable D-lactate dehydrogenase, mitochondrial (LDHD); EC 1.1.2.4; in Mitochondrion
12. Pyruvic acid + Hydrogen carbonate + Adenosine triphosphate => Oxalacetic acid + Adenosine diphosphate + Phosphate; catalyst: Pyruvate carboxylase, mitochondrial (PC); EC 6.4.1.1; in Cytoplasm
13. Pyruvic acid + Adenosine triphosphate <=> Adenosine diphosphate + Phosphoenolpyruvic acid; catalyst: Pyruvate kinase PKLR (PKLR); EC 2.7.1.40; in Cytoplasm
14. D-Lactaldehyde + NAD <=> Hydrogen Ion + Pyruvaldehyde + NADH; catalyst: Glyoxylate reductase/hydroxypyruvate reductase (GRHPR); in Cytoplasm
15. Acetylphosphate + Water => Acetic acid + Phosphoric acid; catalyst: Acylphosphatase-1 (ACYP1); EC 3.6.1.7; in Cytoplasm
16. S-Lactoylglutathione <=> Pyruvaldehyde + Glutathione; catalyst: Lactoylglutathione lyase (GLO1); EC 4.4.1.5; in Cytoplasm
17. L-Lactic acid + NAD <=> Pyruvic acid + Hydrogen Ion + NADH; catalyst: L-lactate dehydrogenase A chain (LDHA); EC 1.1.1.27; in Cytoplasm
18. L-Malic acid [Mitochondrion] + NADP [Mitochondrion] <=> Carbon dioxide [Mitochondrion] + Hydrogen Ion [Cytoplasm] + Pyruvic acid [Cytoplasm] + NADPH [Mitochondrion]; catalyst: NADP-dependent malic enzyme (ME1) in Mitochondrion; EC 1.1.1.40
19. Lipoamide + Pyruvic acid => Carbon dioxide + S-Acetyldihydrolipoamide-E; catalyst: Pyruvate dehydrogenase E1 (PDHB, PDHA1); EC 1.2.4.1; in Mitochondrion
20. Coenzyme A + S-Acetyldihydrolipoamide-E => Dihydrolipoamide + Acetyl-CoA; catalyst: Dihydrolipoyllysine-residue acetyltransferase component of pyruvate dehydrogenase complex, mitochondrial (DLAT); EC 2.3.1.12; in Cytoplasm
21. NAD + Dihydrolipoamide => Lipoamide + Hydrogen Ion + NADH; catalyst: Dihydrolipoyl dehydrogenase E3 (DLD); EC 1.8.1.4; in Mitochondrion

Linked pathways:
Ketone Body Metabolism (SMP0000071) via Acetoacetyl-CoA; Valine, Leucine, and Isoleucine Degradation (SMP0000032) via Pyruvic acid; Glycolysis (SMP0000040) via Phosphoenolpyruvic acid; Nicotinate and Nicotinamide Metabolism (SMP0000048) via Pyruvic acid; Citric Acid Cycle (SMP0000057) via Oxalacetic acid; Glycine and Serine Metabolism (SMP0000004) via Pyruvaldehyde; Propanoate Metabolism (SMP0000016) via Acetyl-CoA

References:
PMID 4942588, PMID 24363178, PMID 7918683, PMID 8048912, PMID 14702039, PMID 18351441, PMID 1896471, PMID 3126495, PMID 1445295, PMID 8490617, PMID 8325643, PMID 21726808, PMID 8786100